Organism: Bordetella petrii (strain ATCC BAA-461 / DSM 12804 / CCUG 43448 / CIP 107267 / Se-1111R)

Sub-pathway: L-valine from pyruvate
Step 2 of 4: Ketol-acid reductoisomerase (NADP(+)), gene ilvC (Bpet1606), UniProt A9IGJ3, EC 1.1.1.86
  (2R)-2,3-dihydroxy-3-methylbutanoate + NADP(+) = (2S)-2-acetolactate + NADPH + H(+) [RHEA:22068]
  (2R,3R)-2,3-dihydroxy-3-methylpentanoate + NADP(+) = (S)-2-ethyl-2-hydroxy-3-oxobutanoate + NADPH + H(+) [RHEA:13493]
  Cofactors: Mg(2+)
  Function: Involved in the biosynthesis of branched-chain amino acids (BCAA). Catalyzes an alkyl-migration followed by a ketol-acid reduction of (S)-2-acetolactate (S2AL) to yield (R)-2,3-dihydroxy-isovalerate. In the isomerase reaction, S2AL is rearranged via a Mg-dependent methyl migration to produce 3-hydroxy-3-methyl-2-ketobutyrate (HMKB). In the reductase reaction, this 2-ketoacid undergoes a metal-dependent reduction by NADPH to yield (R)-2,3-dihydroxy-isovalerate.
  Evidence for the pathway: by sequence model

Pathway: L-valine biosynthesis (amino-acid biosynthesis) in Bordetella petrii (strain ATCC BAA-461 / DSM 12804 / CCUG 43448 / CIP 107267 / Se-1111R).
